MNXR167744: reaction in the MetaNetX namespace

Reaction: a sphingoid 1-phosphate (MNXM12950) = phosphoethanolamine (MNXM187) + a fatty aldehyde (MNXM53135)
Not balanced or not checked.

The same reaction in each source database:
- Rhea 39999: a sphingoid 1-phosphate = a fatty aldehyde + phosphoethanolamine
